Reaction: 2-(2-(R)-hydroxypropylthio)ethanesulfonate dehydrogenase
KEGG reaction R05689

Equation:
(R)-2-Hydroxypropyl-CoM + NAD+ <=> 2-Oxopropyl-CoM + NADH + H+

Compounds:
- NAD+ (C00003, C21H28N7O14P2)
- NADH (C00004, C21H29N7O14P2)
- H+ (C00080, H)
- (R)-2-Hydroxypropyl-CoM (C11496, C5H12O4S2)
- 2-Oxopropyl-CoM (C11497, C5H10O4S2)

Substrate-product pairs:
- NAD+ / NADH (RC00001)
- (R)-2-Hydroxypropyl-CoM / 2-Oxopropyl-CoM (RC00117)

Enzymes:
- 2-(R)-hydroxypropyl-CoM dehydrogenase (EC 1.1.1.268)

Cross-references:
- RHEA: 13252
